Zinc Sulfate
Sus scrofa, Comparative Toxicogenomics Database, MeSH D019287

Zinc Sulfate results in increased expression of mRNA:
- BAX, CASP3, CASP6, CYCS, MAP1LC3A, SQSTM1 (PMID 28803810)
- MT1A, SLC30A1 (PMID 25895165)
- HSP70 (PMID 23274768)
- SLC39A10 (PMID 16804107)

Zinc Sulfate results in increased cleavage of protein:
- CASP3, CASP8 (PMID 28803810)

Zinc Sulfate results in increased expression of protein:
- BECN1 (PMID 28803810)

Zinc Sulfate results in decreased expression of mRNA:
- SLC39A10 (PMID 16804107)

Zinc Sulfate results in decreased expression of protein:
- SQSTM1 (PMID 28803810)

Interactions in context:
- 3-methyladenine inhibits the reaction [Zinc Sulfate results in increased expression of BAX mRNA] (PMID 28803810)
- 3-methyladenine inhibits the reaction [Zinc Sulfate results in increased expression of BECN1 protein] (PMID 28803810)
- 3-methyladenine inhibits the reaction [Zinc Sulfate results in increased cleavage of CASP3 protein] (PMID 28803810)
- 3-methyladenine inhibits the reaction [Zinc Sulfate results in increased cleavage of CASP8 protein] (PMID 28803810)
- 3-methyladenine inhibits the reaction [Zinc Sulfate results in increased expression of CYCS mRNA] (PMID 28803810)
- Zinc Sulfate inhibits the reaction [Diquat results in decreased expression of GPX1 mRNA] (PMID 32280687)
- Zinc Sulfate inhibits the reaction [Diquat results in increased expression of IL1B mRNA] (PMID 32280687)
- Zinc Sulfate inhibits the reaction [Diquat results in decreased expression of NFE2L2 mRNA] (PMID 32280687)
- Zinc Sulfate inhibits the reaction [Diquat results in decreased expression of SOD1 mRNA] (PMID 32280687)
- 3-methyladenine inhibits the reaction [Zinc Sulfate results in decreased expression of SQSTM1 protein] (PMID 28803810)
- Zinc Sulfate inhibits the reaction [Diquat results in increased expression of TNF mRNA] (PMID 32280687)

Effects on cell and tissue processes:
- Zinc Sulfate results in increased apoptotic DNA fragmentation, in Intestines, Epithelial Cells, Cell Line (PMID 28803810)
- 3-methyladenine inhibits the reaction [Zinc Sulfate results in increased apoptotic process], in Intestines, Epithelial Cells, Cell Line (PMID 28803810)
- Zinc Sulfate results in increased apoptotic process, in Intestines, Epithelial Cells, Cell Line (PMID 28803810)
- 3-methyladenine inhibits the reaction [Zinc Sulfate results in increased autophagosome assembly], in Intestines, Epithelial Cells, Cell Line (PMID 28803810)
- Zinc Sulfate results in increased autophagosome assembly, in Intestines, Epithelial Cells, Cell Line (PMID 28803810)
- Zinc Sulfate results in decreased cell population proliferation, in Jejunum, Epithelial Cells, Cell Line (PMID 25895165)
- Zinc Sulfate results in decreased cell population proliferation, in Intestines, Epithelial Cells, Cell Line (PMID 28803810)
- Zinc Sulfate inhibits the reaction [Diquat results in increased negative regulation of glutathione peroxidase activity], in Serum (PMID 32280687)
- 3-methyladenine inhibits the reaction [Zinc Sulfate affects regulation of mitochondrial membrane potential], in Intestines, Epithelial Cells, Cell Line (PMID 28803810)
- Zinc Sulfate affects regulation of mitochondrial membrane potential, in Intestines, Epithelial Cells, Cell Line (PMID 28803810)
- 3-methyladenine inhibits the reaction [Zinc Sulfate results in increased release of cytochrome c from mitochondria], in Intestines, Epithelial Cells, Cell Line (PMID 28803810)
- Zinc Sulfate results in increased release of cytochrome c from mitochondria, in Intestines, Epithelial Cells, Cell Line (PMID 28803810)
